Possible Homo sapiens genes, matched automatically to the figure's text: EGFR, HBD, MCAM

Caption: Schematic diagram of the correlation of Notch signaling pathway and ER in breast cancer endocrine resistance. ER is at the center of endocrine resistance observed in breast cancer cells. Notch signaling modulates endocrine therapy through cooperating with ER in a complex network as mentioned in some sections of this review. P, phosphorylation; M, mutation; →, promotion; ⊥, inhibition; ↔, receptor ligand-binding.
Paper: Notch Signaling Pathway and Endocrine Resistance in Breast Cancer. Jing-Wen Bai, et al. Front Pharmacol. 2020;11:924. PMC7318302, F1
Pathway figure: Correlation of Notch signaling pathway and ER in breast cancer endocrine resistance
